Isopentenyl diphosphate biosynthesis via DXP pathway in Methylorubrum extorquens (strain CM4 / NCIMB 13688) (Methylobacterium extorquens)

Class: Isoprenoid biosynthesis

Sub-pathway: isopentenyl diphosphate from 1-deoxy-D-xylulose 5-phosphate
Step 3 of 6: 4-diphosphocytidyl-2-C-methyl-D-erythritol kinase, gene ispE (Mchl_3428), UniProt B7KUL9, EC 2.7.1.148
  4-CDP-2-C-methyl-D-erythritol + ATP = 4-CDP-2-C-methyl-D-erythritol 2-phosphate + ADP + H(+) [RHEA:18437]
  Evidence for the pathway: by sequence model
